β-carotene biosynthesis (engineered)

8 reactions in ModelSEED biochemistry, ordered through shared intermediates.

1. Geranylgeranyl-diphosphate:geranylgeranyl-diphosphate geranylgeranyltransferase (rxn01489): 2 Geranylgeranyl diphosphate => PPi + Prephytoene diphosphate. EC 2.5.1.32, 2.5.1.99
2. prephytoene diphosphate:geranylgeranyl-diphosphate geranylgeranyltransferase (rxn02945): Prephytoene diphosphate <=> PPi + 15-cis-Phytoene. EC 2.5.1.32
3. 15-cis-phytoene desaturase (rxn24571): 15-cis-Phytoene + Acceptor <=> Phytofluene + Donor-H2. EC 1.3.99.-
4. all-trans phytofluene desaturase (rxn24572): Phytofluene + Acceptor <=> zeta-Carotene + Donor-H2. EC 1.3.99.-
5. Crtlb (rxn24570): zeta-Carotene + Acceptor <=> Neurosporene + Donor-H2. EC 1.3.99.-
6. all-trans-neurosporene desaturase (rxn22878): Neurosporene + Acceptor <=> Lycopene + Donor-H2. EC 1.3.99.-
7. carotenoid beta-end group lyase (decyclizing) (rxn03646): Lycopene => gamma-Carotene. EC 5.5.1.19
8. carotenoid beta-end group lyase (decyclizing) (rxn11574): gamma-Carotene => beta-Carotene. EC 5.5.1.19

Classes: C40 Carotenoid Biosynthesis; Tetraterpenoid Biosynthesis; Carotenoid Biosynthesis; Terpenoid Biosynthesis; Secondary Metabolite Biosynthesis

Contains: β-carotene biosynthesis; neurosporene biosynthesis; trans-lycopene biosynthesis I